MNXR165632: chitobiosyldiphosphodolichol beta-mannosyltransferase

Reaction: GDP (MNXM1103285) + a beta-D-Man-(1->4)-beta-D-GlcNAc-(1->4)-alpha-D-GlcNAc-diphospho-di-trans,poly-cis-dolichol (MNXM1560881) = GDP-alpha-D-mannose (MNXM1104188) + an N,N'-diacetylchitobiosyl-diphospho-di-trans,poly-cis-dolichol (MNXM1560880)
Not balanced or not checked.
EC numbers: 2.4.1.142 (chitobiosyldiphosphodolichol beta-mannosyltransferase)

The same reaction in each source database:
- Rhea 13865: an N,N'-diacetylchitobiosyl-diphospho-di-trans,poly-cis-dolichol + GDP-alpha-D-mannose = a beta-D-Man-(1->4)-beta-D-GlcNAc-(1->4)-alpha-D-GlcNAc-diphospho-di-trans,poly-cis-dolichol + GDP + H(+)
